# translocation protein TatB (tatB, PA5069); also called yigT; mttA

Organism: Pseudomonas aeruginosa PAO1
Location: Cytoplasmic Membrane
General function: protein transport by the Tat complex, protein secretion, protein transport
Specific function: protein transmembrane transporter activity, protein transporter activity, protein transmembrane transporter activity